Lactate (cpd01022) in ModelSEED biochemistry

formula C3H5O3, charge -1, mass 89.0; SMILES CC(O)C(=O)[O-]; InChIKey JVTAAEKCZFNVCJ-UHFFFAOYSA-M

Synonyms: (RS)-lactate; (RS)-lactic acid; 2-Hydroxypropanoic acid; 2-Hydroxypropionic acid; 2-hydroxypropanoate; 2-hydroxypropanoic acid; 2-hydroxypropanoic acid, ion(1-); 2-hydroxypropionate

KEGG C01432; MetaCyc CPD-24845, Lactate; ChEBI 24996

Formed in:
- H+ [outside] + Lactate [outside] <=> H+ [inside] + Lactate [inside] (rxn11116)
- 2 H+ [outside] + L-Malate [outside] + Na+ [inside] + Lactate [inside] <=> 2 H+ [inside] + L-Malate [inside] + Na+ [outside] + Lactate [outside] (rxn11137)
- H2O + (R)-S-Lactoylglutathione => GSH + H+ + Lactate (rxn12983)
- H2O + NAD + L-Lactaldehyde => NADH + 2 H+ + Lactate (rxn32268, EC 1.2.1.22)
- Lactate [inside] <=> Lactate [outside] (rxn43437)
- H2O + N(omega)-(1-hydroxy-2-oxopropyl)-L-arginyl-[protein] <=> H+ + Lactate + L-Arginyl-protein (rxn52816)
- H2O + N(6)-(1-hydroxy-2-oxopropyl)-L-lysyl-[protein] <=> H+ + Lactate + L-lysyl-[protein] (rxn52817)
- H2O + S-(1-hydroxy-2-oxopropyl)-L-cysteinyl-[protein] <=> H+ + Lactate + L-cysteinyl-[protein] (rxn52818)
- H2O + N(2)-(1-hydroxy-2-oxopropyl)-dGTP => H+ + dGTP + Lactate (rxn54253)
- H2O + N(2)-(1-hydroxy-2-oxopropyl)-GTP => GTP + H+ + Lactate (rxn54256)
- H2O + N(2)-(1-hydroxy-2-oxopropyl)-GDP => GDP + H+ + Lactate (rxn54257)
- H2O + N(2)-(1-hydroxy-2-oxopropyl)-GMP => H+ + GMP + Lactate (rxn54259)
- H2O + an N(2)-(1-hydroxy-2-oxopropyl)-guanosine in RNA <=> H+ + Lactate + a guanosine in RNA (rxn54264)
- H2O + an N(2)-(1-hydroxy-2-oxopropyl)-2'-deoxyguanosine in DNA <=> H+ + Lactate + a 2'-deoxyguanosine in DNA (rxn54267)
- Lactate <=> Lactate (rxn60781)
Consumed in:
- 2 Cytochrome c3+ + Lactate <=> Pyruvate + 2 Cytochrome c2+ (rxn12893)
- NAD + Lactate <=> NADH + Pyruvate + H+ (rxn32805, EC 1.1.1.27)
- 2 NAD + Lactate + 2 Reduced-ferredoxins <=> 2 NADH + Pyruvate + 2 Oxidized-ferredoxins (rxn47229, EC 1.3.1.110)
- 2 NAD + Lactate + 2 reduced [2Fe-2S]-[ferredoxin] <=> 2 NADH + Pyruvate + 2 oxidized [2Fe-2S]-[ferredoxin] (rxn52378)